MNXR200733: reaction in the MetaNetX namespace

Reaction: a purine nucleoside [side 1] = a purine nucleoside [side 2]
Mass and charge balanced. Transport between compartments.
Compounds:
- a purine nucleoside (MNXM1134700; metacycM:Purine-Nucleosides), C5H8O3*2, charge 0, SMILES [*][C@@H]1[C@H](O)[C@@H](CO)O[C@H]1[*]

The same reaction in each source database:
- MetaCyc TRANS-RXN0-631: a purine nucleoside [outside] => a purine nucleoside [inside]
